Curated chemical-gene interactions, Comparative Toxicogenomics Database
Organism: Homo sapiens

The compound analog results in increased expression of protein:
- NFKBIA (PMID 23499788)

The compound analog results in increased cleavage of protein:
- PARP1 (PMID 23499788)

Effects on cell and tissue processes:
- the compound analog results in decreased cell population proliferation, in MCF-7 Cells (PMID 23499788)
- the compound analog results in decreased cell population proliferation, in Breast, Cell Line, Tumor (PMID 23499788)
- the compound analog results in increased protein ubiquitination, in MCF-7 Cells (PMID 23499788)
- the compound analog results in increased protein ubiquitination, in Breast, Cell Line, Tumor (PMID 23499788)

Compound: 3,5-diaminobenzoic acid (MeSH C017856)
